Relations of Homo sapiens AASDH in Comparative Toxicogenomics Database, through Pathway Commons

AASDH is affected by (-)-epigallocatechin 3-gallate [PMID 22079256]; acrolein [PMID 32699268, 32845096]; all-trans-retinoic acid [PMID 33167477]; alpha-pinene [PMID 32699268]; aristolochic acid A [PMID 33212167]; atrazine [PMID 22378314]; cadmium atom [PMID 35301059]; cadmium dichloride [PMID 26472689]; dicrotophos [PMID 28302478]; gallic acid [PMID 34408198]; ozone [PMID 32699268, 32845096, 35430440]; potassium chromate [PMID 22079256]; quercetin [PMID 35688186]; sunitinib [PMID 31533062]; urethane [PMID 28818685]; valproic acid [PMID 23179753]; volatile organic compound [PMID 32699268].